Pathway figure: The ATR-Chk1 pathway
Paper: ATR and p-ATR are emerging prognostic biomarkers and DNA damage response targets in ovarian cancer. Wenlong Feng, et al. Ther Adv Med Oncol. 2020;12:1758835920982853. PMC8013598, Figure 1
Possible Homo sapiens genes, matched automatically to the figure's text: ATR, CHEK1, CDC25C, POLD1, CCNB1, CCNC, CCND2, CCNE1, CCNG1, CCNG2, CCNH, CCNT1, CCNK, CCNA1, CCNB2, CCNO, CCNI, CCNJL, CCNY, CCND1, CCNA2, CCND3, CCNF, CCNT2, CCNE2, CCNJ, CCNL1, CCNL2, CCNB3, CCNYL1, CCNI2

Caption: Schematic of the ATR-Chk1 pathway. The oncogene promotes replication stress and DNA damage alongside radiotherapy and chemotherapy. In response, ATR kinase is preferentially activated. ATR then phosphorylates and hence activates Chk1. Chk1 then promotes DNA damage repair during G2/M cell cycle arrest. In brief, activated p-Chk1 phosphorylates and thus inactivates Cdc25c, which in turn inhibits the Cdc2-cyclin A/B complex through decreased dephosphorylation at Tyr15. This ultimately causes cell cycle arrest at G2. When ATR is knocked down or inhibited, p-Chk1 levels and downstream pCdc25c levels decrease. This increases the activity of the Cdc25c dephosphorylates pCdc2 (Tyr15), an inactive Cdc2 form, ultimately promoting mitosis.ATR, ataxia-telangiectasia and Rad3 related; Chk1, checkpoint kinase 1.
